MNXR198097: UDP-N-Acetyl-D-galactosamine:D-galactosyl-1,4-D-galactosyl-1,4--D-glucosylceramide beta-N-acetyl-D-galactosaminyltransferase

Reaction: UDP-N-acetyl-alpha-D-galactosamine (MNXM1100890) + Trihexosylceramide (MNXM1371201) = UDP (MNXM1102128) + a globoside Gb4Cer (d18:1(4E)) (MNXM1104521)
Not balanced or not checked.
Compounds:
- UDP-N-acetyl-alpha-D-galactosamine (MNXM1100890; chebi:67138), C17H25N3O17P2, charge -2, SMILES CC(=O)N[C@H]1[C@@H](OP(=O)([O-])OP(=O)([O-])OC[C@H]2O[C@@H](N3C=CC(=O)NC3=O)[C@H](O)[C@@H]2O)O[C@H](CO)[C@H](O)[C@@H]1O
- Trihexosylceramide (MNXM1371201; seedM:cpd02885), C37H66NO18*, charge 0, SMILES [*]C(=O)N[C@@H](CO[C@@H]1O[C@H](CO)[C@@H](O[C@@H]2O[C@H](CO)[C@H](O[C@H]3O[C@H](CO)[C@H](O)[C@H](O)[C@H]3O)[C@H](O)[C@H]2O)[C@H](O)[C@H]1O)[C@H](O)/C=C/CCCCCCCCCCCCC
- UDP (MNXM1102128; chebi:58223), C9H11N2O12P2, charge -3, SMILES O=C1C=CN([C@@H]2O[C@H](COP(=O)([O-])OP(=O)([O-])[O-])[C@@H](O)[C@H]2O)C(=O)N1
- a globoside Gb4Cer (d18:1(4E)) (MNXM1104521; chebi:18259), C45H79N2O23*, charge 0, SMILES [*]C(=O)N[C@@H](CO[C@@H]1O[C@H](CO)[C@@H](O[C@@H]2O[C@H](CO)[C@H](O[C@H]3O[C@H](CO)[C@H](O)[C@H](O[C@@H]4O[C@H](CO)[C@H](O)[C@H](O)[C@H]4NC(C)=O)[C@H]3O)[C@H](O)[C@H]2O)[C@H](O)[C@H]1O)[C@H](O)/C=C/CCCCCCCCCCCCC
EC numbers: 2.4.1.79 (globotriaosylceramide 3-beta-N-acetylgalactosaminyltransferase)

The same reaction in each source database:
- ModelSEED rxn03905 (UDP-N-Acetyl-D-galactosamine:D-galactosyl-1,4-D-galactosyl-1,4--D-glucosylceramide beta-N-acetyl-D-galactosaminyltransferase; R05631; UDP-N-Acetyl-D-galactosamine:D-galactosyl-1,4-D-galactosyl-1,4--D-; UDP-N-acetyl-D-galactosamine:alpha-D-galactosyl-(1->4)-beta-D-galactosyl-(1->4)-beta-D-glucosyl-(1<->1)-ceramide 3III-beta-N-acetyl-D-galactosaminyltransferase; UDP-N-acetyl-D-galactosamine:alpha-D-galactosyl-(1->4)-beta-D-galactosyl-(1->4)-beta-D-glucosyl-(1<->1)-ceramide III3-beta-N-acetyl-D-galactosaminyltransferase; UDP-N-acetyl-D-galactosamine:alpha-D-galactosyl-(1->4)-beta-D-galactosyl-(1->4)-beta-D-glucosylceramide 3III-beta-N-acetyl-D-galactosaminyltransferase; UDP-N-acetylgalactosamine:globotriaosylceramide beta-3-N-acetylgalactosaminyltransferase; UDP-N-acetylgalactosamine:globotriaosylceramide beta1,3-N-acetylgalactosaminyltransferase; beta3GalNAc-T1; gUDP-N-acetyl-D-galactosamine:D-galactosyl-1,4-D-galactosyl-1,4-D-glucosylceramide beta-N-acetyl-D-galactosaminyltransferase; galactosylgalactosylglucosylceramide beta-D-acetylgalactosaminyltransferase; globoside synthase; globoside synthetase; globotriaosylceramide 3-beta-N-acetylgalactosaminyltransferase; glucosylceramide beta-N-acetyl-D-galactosaminyltransferase; uridine diphosphoacetylgalactosamine-galactosylgalactosylglucosylceramide acetylgalactosaminyltransferase): UDP-N-acetyl-D-galactosamine + Trihexosylceramide = UDP + Globoside
- ModelSEED rxn44647: Trihexosylceramide + UDP-GalNAc = UDP + Globoside
